# bilirubin oxidase
KEGG ortholog K08100
EC: 1.3.3.5

Reactions catalysed:
  2 Bilirubin + Oxygen <=> 2 Biliverdin + 2 H2O (R02394)

Pathways:
  Porphyrin metabolism (map00860)
  Biosynthesis of secondary metabolites (map01110)

Functional classification:
  Enzymes > 1. Oxidoreductases > 1.3  Acting on the CH-CH group of donors > 1.3.3  With oxygen as acceptor > 1.3.3.5  bilirubin oxidase

Cross-references:
  COG: COG2132
  GO: 0047705

References:
  Koikeda S et al. Molecular cloning of the gene for bilirubin oxidase from Myrothecium verrucaria and its expression in yeast. J Biol Chem 268:18801-9 (1993) PMID:8360171
